Relations of Homo sapiens FBXO38 in Comparative Toxicogenomics Database, through Pathway Commons
Gene-to-gene relations here were derived automatically, often by joining two papers through a shared chemical. They need not mean that one gene acts on the other.

FBXO38 is affected by CGP 52608 [PMID 28238834]; Enterolactone [PMID 19167446]; FR900359 [PMID 37730182]; Lactic Acid [PMID 30851411]; N(alpha)-methyl-L-tryptophan [PMID 31054353]; aflatoxin B1 [PMID 27153756]; benzo[a]pyrene [PMID 30157460]; benzo[a]pyrene diol epoxide I [PMID 26238291]; bisphenol A [PMID 31601247]; caffeine [PMID 35688186]; cobalt dichloride [PMID 19376846]; coumestrol [PMID 19167446]; cyclosporin A [PMID 25562108]; doxorubicin [PMID 29803840]; methotrexate [PMID 24449571]; nickel atom [PMID 23195993]; sunitinib [PMID 31533062]; valproic acid [PMID 23179753, 25979313, 29154799].
FBXO38 is in a complex with RORA.